# HERC2 mutation
KEGG variant 8924v1, Homo sapiens
Type: Loss of function
Gene: HERC2  E3 ubiquitin-protein ligase HERC2

Variations:
  mutations; OmimVar: 605837

Networks:
  Double-strand break repair (nt06506)

Diseases:
  Autosomal recessive intellectual developmental disorder (H00768)

References:
  Harlalka GV et al. Mutation of HERC2 causes developmental delay with Angelman-like features. J Med Genet 50:65-73 (2013) doi:10.1136/jmedgenet-2012-101367
  Danielsen JR et al. DNA damage-inducible SUMOylation of HERC2 promotes RNF8 binding via a novel SUMO-binding Zinc finger. J Cell Biol 197:179-87 (2012) doi:10.1083/jcb.201106152
  Elpidorou M et al. Novel loss-of-function mutation in HERC2 is associated with severe developmental delay and paediatric lethality. J Med Genet 58:334-341 (2021) doi:10.1136/jmedgenet-2020-106873
